MNXR148050: alpha-L-fucoside fucohydrolase

Reaction: alpha-L-fucose + Alcohol = an alpha-L-fucoside + H2O
Not balanced or not checked.
Compounds:
- alpha-L-fucose (MNXM1364298; chebi:42548), C6H12O5, charge 0, SMILES C[C@@H]1O[C@@H](O)[C@@H](O)[C@H](O)[C@@H]1O
- Alcohol (MNXM730847; seedM:cpd00057), HO*, charge 0, SMILES [*]O[H]
- an alpha-L-fucoside (MNXM8288; chebi:28349), C6H11O5*, charge 0, SMILES [*]O[C@@H]1O[C@@H](C)[C@@H](O)[C@@H](O)[C@@H]1O
- H2O (WATER; mnx:WATER), H2O, charge 0, SMILES [H]O[H]
EC numbers: 3.2.1.51 (alpha-L-fucosidase)

The same reaction in each source database:
- ModelSEED rxn06328 (alpha-L-fucoside fucohydrolase; R03162): H2O + alpha-L-Fucoside = Alcohol + L-Fucose
